Organism: Bacillus subtilis 168
Source: DBTBS 4.1

Genes; Synonyms; Direction; Genome position; function, COG ID and conserved groups, where given
ctsR; yacG; +; 101449..101913; COG4463K; ctsR-BAC ctsR-STA ctsR-STR
mcsA; yacH; +; 101927..102484; COG3880S
mcsB; yacI; +; 102484..103575; COG3869E
clpC; mecB; +; 103572..106004; COG0542O; clpC-BAC clpC-STA
radA; yacJ; +; 106096..107472; COG1066O; radA-BAC
yacK; +; 107476..108558; COG1623R
Operon evidence: Northern blotting (7.0 kb transcript) and S1 nuclease mapping of the 3' end
Reference: Kruger E, et al. (1996)
Comments: A ctsR-mcsAB-clpC transcript and various transcripts in the radA-yacKLMN region are listed in BSORF. The 3' nuclease mapping showed two weak termination signals in the AT-rich region at the end of a proposed terminator structure eight base pairs downstream of the stop codon (i.e., in the TTAAAA region in the left arm of the indicated stem-loop). However, mfold cannot detect such a stem-loop structure. Northern blotting results in BSORF show a ctsR-mcsAB-clpC transcript.
Binding factor
Regulation; Location; Absolute position; Binding seq.(cis-element); Experimental evidence
CtsR; Negative; +1:+29; 101409..101437; AAAGTCAAATATAGTCAAAGTCAGTAAAG
Derre I, et al. (1999): GS FT
SigA; Promoter; -43:+9; 101366..101417; CGAGAAAGTTGAAAATTCTCGAGAAACGGCTTATAGTAAGATTAAAGTCAAA
Kruger E, et al. (1996): NB PE
SigB; Promoter; -46:+6; 101314..101365; ATCAGCAATCAGGTTTTGTGGACCGGGAAAATGGAAATAATGAAGGATAGAG
Kruger E, et al. (1996): NB PE
Terminator sequence; Absolute position; Position from stop codon; Free energy [kcal/mol]
Downstream of
TAAAACCTTATGAATACGGGTATATTAATGTTGGTTTTTGTTTATTCTG >>>>>>>>>>> <<<<<<<<<<<<
yacK

Regulated operon: ctsR-mcsAB-clpC-radA-yacK
